GSS (Homo sapiens): relations recorded in Recon X
Pathway Commons derived these pairs by rule from the database's reactions. Any PMIDs belong to those reactions, and may not test the pair.

GSS catalyses a step that follows the step catalysed by ALDH1A3 [PMID 6884990, 12810727]; ALDH3A1 [PMID 6884990, 12810727]; ALDH3B1 [PMID 6884990, 12810727]; ALDH3B2 [PMID 6884990, 12810727]; ANPEP [PMID 447639, 7646467, 12675513]; BAAT [PMID 11980911]; CNDP1 [PMID 4919261, 6993048, 12473676, 20178671]; CNDP2 [PMID 447639, 964683, 4074331, 4919261, 6993048, 7646467 and 5 more]; DPEP1 [PMID 447639, 964683, 4074331, 6293969, 7646467]; ENPP1 [PMID 3741411, 6884990, 10884298, 12239217, 12543708, 15026425]; GATM [PMID 8547310]; GCLC [PMID 447639, 7646467, 7826375, 8896573, 9675072, 10369661 and 1 more]; GCLM [PMID 447639, 7646467, 7826375, 8896573, 9675072, 10369661 and 1 more]; HACD1 [PMID 8602861, 8661012, 10395894, 10721716, 15489334]; HACD2 [PMID 8602861, 8661012, 10395894, 10721716, 15489334]; LAP3 [PMID 12675513]; NUDT12 [PMID 3741411, 6884990, 10884298, 12239217, 12543708, 15026425]; PEPD [PMID 2317925, 14580160, 15552267, 18340504]; SHMT1 [PMID 447639, 627563, 3110140, 6795186, 7646467, 8505317 and 6 more]; SLC36A1 [PMID 447639, 7646467, 11390972, 11959859, 12809675]; SLC38A1 [PMID 10747860, 10891391, 10930503, 11325958, 11342143, 11414754]; SLC38A2 [PMID 10747860, 10891391, 10930503, 11325958, 11342143, 11414754]; SLC38A4 [PMID 10747860, 10891391, 10930503, 11325958, 11342143, 11414754]; SLC38A5 [PMID 447639, 7646467, 12845534, 18195088]; SLC3A2 [PMID 10734121, 10863037, 14770310].
GSS catalyses a step that follows the step catalysed by SLC6A14 [PMID 10747860, 10891391, 10930503, 11325958, 11342143, 11414754]; SLC6A5 [PMID 447639, 7646467, 8183239, 8896573, 9845349, 10369661 and 2 more]; SLC7A10 [PMID 10734121, 10863037, 14770310]; SLC7A5 [PMID 14770309, 14770310]; SLC7A6 [PMID 14770309, 14770310]; SLC7A8 [PMID 10734121, 10863037, 14770310]; TPP1 [PMID 3293467, 4778946, 6746633, 7171621].
GSS catalyses a step that precedes the step catalysed by ADH1A [PMID 4436331, 8460164]; ADH1B [PMID 4436331, 8460164]; ADH1C [PMID 4436331, 8460164]; ADH4 [PMID 4436331, 8460164]; ADH5 [PMID 4436331, 8460164]; ADH6 [PMID 4436331, 8460164]; ADH7 [PMID 4436331, 8460164]; ENTPD1 [PMID 31912, 237878, 4380255, 8981046, 9621574, 10781871 and 1 more]; ENTPD2 [PMID 31912, 237878, 4380255, 8981046, 9621574, 10781871 and 1 more]; ENTPD3 [PMID 31912, 237878, 4380255, 8981046, 9621574, 10781871 and 1 more]; ENTPD8 [PMID 31912, 237878, 4380255, 8981046, 9621574, 10781871 and 1 more]; ESD [PMID 4436331, 8460164]; GGT1 [PMID 15469854]; GLO1 [PMID 7646467, 7684374, 8449929, 9705294, 10369661]; GPX2 [PMID 807573, 2501828, 3457020, 6816802, 7646467, 8428933 and 10 more]; GPX4 [PMID 2501828, 6816802, 7476373, 7646467, 8428933, 8605014 and 10 more]; MECR [PMID 9639574, 15845418, 16600197]; NME1 [PMID 1968061, 3511062]; NME1-NME2 [PMID 1968061, 3511062]; NME2 [PMID 1968061, 3511062]; NME3 [PMID 1968061, 3511062]; NME4 [PMID 1968061, 3511062]; NME5 [PMID 1968061, 3511062]; NME6 [PMID 1968061, 3511062]; NME7 [PMID 1968061, 3511062].
GSS catalyses a step that precedes the step catalysed by PECR [PMID 9639574, 15845418, 16600197]; PKLR [PMID 1968061, 3511062]; PKM [PMID 1968061, 3511062]; SLC7A9 [PMID 11076394, 11076396, 14579113].
GSS controls consumption of L-gamma-glutamyl-L-cysteinate(1-) [PMID 7646467, 8896573, 10369661]; glycine.
GSS controls production of glutathionate(1-) [PMID 7646467, 10369661].